Relations of Homo sapiens RHOA in NCI Pathway Interaction Database, through Pathway Commons
These relations were computed from reaction records, so a cited paper may support only one of the underlying steps.

RHOA has its state changed by ARHGEF11 [PMID 1907371, 7479768, 7721814, 7753201, 8276860, 8297393 and 110 more].